p-Aminohippuric Acid
Oryctolagus cuniculus, Comparative Toxicogenomics Database, MeSH D010130

Interactions in context:
- [estrone sulfate co-treated with p-Aminohippuric Acid] inhibits the reaction [SLC22A6 protein results in increased uptake of ochratoxin A] (PMID 15251863)
- SLC22A6 protein results in increased uptake of p-Aminohippuric Acid (PMID 15251863)
- [estrone sulfate co-treated with p-Aminohippuric Acid] inhibits the reaction [SLC22A8 protein results in increased uptake of ochratoxin A] (PMID 15251863)
